Pathway figure: Summary of effects of ES1 and BFA on endosomal sorting
Paper: Chemical dissection of endosomal pathways. Georgia Drakakaki, et al. Plant Signal Behav. 2009 Jan;4(1):57-62. PMC2634075, F2
Possible Homo sapiens genes, matched automatically to the figure's text: TERF1, ITM2B, TG, NUCB1, PIN1, NLRP1

Caption: Summary of effects of ES1 and BFA on endosomal sorting. (A) Disturbance of endocytosis, endosome sorting and signaling by ES1. ES1 selectively disrupts the endocytosis of PIN2, AUX1 and BRI1, but not the endocytosis of PIN1 or PIN7, indicating that the endocytic apparatus has at least two pathways of endocytosis. ES1 leads to the formation of endomembrane bodies (endosidin bodies) that incorporate early endosomes defined by SYP61-CFP and VHA-a1-GFP. PIN2, AUX1 and BRI1 are normally endocytosed via this population of endosomes; however in the presence of ES1, these endosomes agglomerate. Paired arrows between PIN1 and PIN7 endosomes and TGN/Golgi indicate a presumed recycling pathway. In this model, a brassinosteroid-responsive NAC family transcription factor (At5g46590) is inhibited by treatment with ES1. (B) Disturbance of endocytosis, endosome sorting and signaling by BFA. BFA disrupts Golgi-based secretion and leads to the formation of endomembrane bodies (BFA bodies) that incorporate early endosomes and TGN components as well as Golgi resident proteins. In this model, BFA causes agglomeration of the endosomal population of BRI1 and causes the downregulation of the expression of DRWF4, mimicking exogenously applied BR.
